# Nateglinide
KEGG compound C12508

## Properties
  Formula: C19H27NO3
  Exact mass: 317.1991
  Mol weight: 317.42

## Comment
  Same as: D01111

## Cross-references
  CAS: 105816-04-4
  PubChem: 582898
  NIKKAJI: J259.863I
